Pathway figure: Oncogenic role and therapeutic target of leptin signaling in breast cancer and cancer stem cells
Paper: Oncogenic role and therapeutic target of leptin signaling in breast cancer and cancer stem cells. Shanchun Guo, et al. Biochim Biophys Acta. ;1825(2):207-222. PMC3307887, F1
Candidate Homo sapiens genes, from OCR of the figure and alias matching: LEP, STAT3, CD44

Caption: Many human cancers including breast cancer possess an enhanced tumor-initiating capacity, can undergo self-renewal, partially recreate the cellular heterogeneity of the parental tumor, and seem to be generally more resistant than other cancer cells to conventional anticancer therapeutics. Over the last decade, studies have identified CSC in solid tumors including breast cancer that are responsible for tumor initiation, growth and metastasis [–]. Breast CSCs (BCSCs) are characterized by the expression of molecular markers (phenotype CD44+CD24−/ALDH+) []. Several factors could be linked to self-renewal of BCSC. Wnt, FGF (fibroblast growth factor), Notch, Hedgehog, and TGF-β/bone morphogenetic proteins (BMP) signaling cascades constitute the stem-cell signaling network, which plays a key role in the maintenance or homeostasis of pluripotent stem cells and CSC. Human embryonic stem cells (ESCs) are supported by FGF and TGF-β signals, whereas mouse ESCs by LIF (leukemia inhibitory factor) and canonical Wnt signals []. Associations between birth weight, maternal levels of Insulin-like growth factor 1(IGF-1), breast cancer risk in progeny and BCSC have also been reported []. Recently, several reports have revealed that leptin regulates or activates certain oncogenes, such as HER2 [–], Akt [] as well as transcriptional factors, such as STAT3 [], NF-κB [] and Notch [–] which are critically associated with BCSC. In addition, leptin also activates the Notch signaling pathway [, ] that is important for the maintenance of SC or progenitors through the inhibition of differentiation [–] (See ). It is known that breast cancer cell lines contain BCSC. Although the percentage of CD44+/CD24− cells within cell lines does not correlate with tumorigenicity, these cells can form tumors and preferentially survive chemotherapy []. Interestingly, we have found leptin induces the expression of CD44 and ALDH1 in several cancer cell lines []. In a recent report, leptin deficiency in murine mammary tumor virus (MMTV)-Wnt-1 transgenic mice results in functional depletion of BCSCs leading to less tumor outgrowth []. More recently, Feldman et al also demonstrated that robust and selective expression of Ob-R is a characteristic feature of CSCs and of a broad array of embryonic and induced pluripotent stem cells []. CSCs exhibit sensitized responses to leptin, including the phosphorylation and activation of STAT3 and induction of Oct4 and Sox2, thereby establishing a self-reinforcing signaling module [].
